Events in order:
1. Molecular initiating event: Activation, AhR [molecular level]
2. Key event: dimerization, AHR/ARNT [molecular level]
3. Key event: Increase, slincR expression [molecular level]
4. Key event: Decrease, sox9 expression [molecular level]
5. Adverse outcome: Facial cartilage structures are reduced in size and morphologically distorted [tissue level]
6. Adverse outcome: Increase, Early Life Stage Mortality [individual level]

Causal links:
- Activation, AhR leads to dimerization, AHR/ARNT (adjacent, evidence high, quantitative understanding moderate)
- dimerization, AHR/ARNT leads to Increase, slincR expression (adjacent, evidence moderate, quantitative understanding moderate)
- Increase, slincR expression leads to Decrease, sox9 expression (adjacent, evidence moderate, quantitative understanding moderate)
- Decrease, sox9 expression leads to Facial cartilage structures are reduced in size and morphologically distorted (adjacent, evidence high, quantitative understanding low)
- Facial cartilage structures are reduced in size and morphologically distorted leads to Increase, Early Life Stage Mortality (adjacent, evidence low, quantitative understanding low)
- Activation, AhR leads to Decrease, sox9 expression (non-adjacent, evidence moderate, quantitative understanding low)
- Activation, AhR leads to Increase, Early Life Stage Mortality (non-adjacent, evidence high, quantitative understanding moderate)
- Activation, AhR leads to Facial cartilage structures are reduced in size and morphologically distorted (non-adjacent, evidence high, quantitative understanding high)
- Increase, slincR expression leads to Facial cartilage structures are reduced in size and morphologically distorted (non-adjacent, evidence moderate, quantitative understanding moderate)

Prototypical stressors: 2,3,7,8-tetrachlorodibenzo-p-dioxin (TCDD)

Taxa (evidence): zebrafish (high), mouse (low), human (low), Sebastiscus marmoratus (low), Salmo salar (low), chicken (low)
Life stages: Embryo (high), Development (high)
Sex: Unspecific (high)

Name: Aryl hydrocarbon receptor activation leading to early life stage mortality via sox9 repression induced impeded craniofacial development
Adverse outcome pathway 455, AOP-Wiki. Short name: Ahr mediated early stage mortality via craniofacial malformations
OECD status: WPHA/WNT Endorsed

Abstract:
The Aryl Hydrocarbon Receptors (Ahrs) are evolutionarily conserved ligand-dependent transcription factors that are activated by structurally diverse endogenous compounds as well as environmental chemicals such as polycyclic aromatic hydrocarbons and halogenated aromatic hydrocarbons. Ahr activation leads to several transcriptional changes that can cause developmental toxicity resulting in mortality. Evidence was assembled and evaluated for a novel adverse outcome pathway (AOP) which describes how Ahr activation (molecular initiating event; MIE) can lead to early-stage mortality (adverse outcome; AO), via SOX9-mediated craniofacial malformations. Using a key event relationship (KER)-by-KER approach, we collected evidence using both a narrative search, and through systematic review based on detailed search terms. Weight of evidence for each KER was assessed to inform overall confidence of the AOP. The AOP links to previous descriptions of Ahr activation (ex: AOPs 21 and 150), and connect them to two novel key events (KEs), increase in slincR expression, a newly characterized long non-coding RNA with regulatory functions, and suppression of SOX9, a critical transcription factor implicated in chondrogenesis and cardiac development. In general, confidence levels for KERs ranged between medium and strong, with few inconsistencies, as well as several opportunities for future research identified. While majority of the KEs have only been demonstrated in zebrafish with 2,3,7,8-tetrachlorodibenzo-p-dioxin (TCDD) as an Ahr activator, evidence suggests that the two AOPs likely apply to most vertebrates, and many Ahr activating chemicals. Addition of the AOP into the AOP-Wiki helps expand the growing Ahr-related AOP network to nineteen individual AOPs, of which six are endorsed or in progress, and the remaining 13 relatively underdeveloped.

Background:
<<<<<The key events (KEs) associated with AOPs 455 and 456 are predominantly similar, with the exception of KE4 in each AOP. KE4 in AOP 455 is designated an AO and is Event 1559: “Facial cartilage structures are reduced in size and morphologically distorted”, and KE4 in AOP 456 is Event 317: “Altered, Cardiovascular development/function.” While AOP 456 may be of higher biologically relevance, both AOPs are ecologically important and contribute significantly to the growing network of AOPs beginning with the activation of the Aryl hydrocarbon receptor (Ahr). Since both AOPs have several overlapping KEs, some redundant text is to be expected in the individual AOP-Wiki pages.>>>>>
The Aryl Hydrocarbon Receptor (Ahrs) are evolutionarily conserved ligand-dependent transcription factors that can be activated by a wide range of structurally diverse compounds (Denison and Nagy 2003; Hahn et al. 2017). The Ahrs have critical physiological roles in normal development of both vertebrates and invertebrates, and several endogenous Ahr ligands, such as retinoic acid and metabolites of tryptophan, have been identified (Esteban et al. 2021; Nguyen and Bradfield 2008). In addition, Ahr activation by environmental pollutants including halogenated aromatic hydrocarbons (HAHs), polycyclic aromatic hydrocarbons (PAHs), and polychlorinated biphenyls (PCBs) can lead to a variety of adverse health effects, such as dysfunction to the immune, reproductive, and cardiovascular systems (Hansen et al. 2014; Hernandez-Ochoa et al. 2009; Stevens et al. 2009; Zhang 2011), as well as improper development and neurobehavior (Garcia et al. 2018a). Ahr activation is also associated with tumor promotion and carcinogenesis (Safe et al. 2013). Several studies in model organisms such as zebrafish and rodents have shown that Ahr-deficient animals in gene knock-out studies have either diminished or no harmful effects from exposure to Ahr activating environmental pollutants (Fernandez-Salguero et al. 1996; Garcia et al. 2018a; Goodale et al. 2015; Harrill et al. 2016), highlighting the significance of the receptors in mediating toxicity of Ahr-active chemicals.
2,3,7,8-Tetrachlorodibenzo-p-dioxin (TCDD), a bioaccumulative and highly toxic HAH, is typically used as the prototypical molecular probe to investigate Ahr-related outcomes and is thus one of the most thoroughly investigated of the known Ahr agonists. One notable difference between dioxins such as TCDD, and labile PAHs for example, is that TCDD exposure leads to prolonged and continuous receptor activation, which is different from PAH-induced transient receptor activation that is generally considered an adaptive response. However, significant dioxin-like toxicity, including generation of oxidative stress, has been demonstrated in several organisms exposed to PAHs. Toxicity is generally attributed to the generation of harmful reactive metabolites, or from environmentally relevant chronic PAH exposures that can induce sustained Ahr activation (Billiard et al. 1999). Further, any differences in Ahr-dependent toxicity among species is likely because of the presence of multiple Ahr isoforms, in combination with their differential binding affinities to a specific chemical (Doering et al. 2013; Doering et al. 2018; Karchner et al. 2006). Regardless, it is widely accepted that upon activation of the Ahrs, a cascade of complex molecular events ensues, leading to crosstalk signaling and pathophysiological effects. While several possible lesser-understood signaling pathways exist (Sondermann et al. 2023; Wright et al. 2017), the most widely described and major signaling route is the canonical Ahr signaling pathway.
Canonical Ahr signaling involves the conversion of the inactive Ahr, which is present in the cytoplasm, to its active form that can translocate to the nucleus and dimerize with the Ahr nuclear translocator (ARNT) (Wright et al. 2017). The Ahr-ARNT heterodimer can consequently regulate transcription of several downstream genes either indirectly, or directly, which is the case for the cytochrome P450s (CYPs) that are induced via the direct binding of the heterodimer to the aryl hydrocarbon response elements (Ahres, or XREs or DREs) (Lo and Matthews 2012). To help organize the complexity of the concurrent regulation of 1000s of genes by the Ahr signaling pathway, as well as consequent toxicity effects, scientists have begun to organize existing evidence in the form of Adverse Outcome Pathways (AOPs) (Ankley et al. 2010) and AOP networks (Knapen et al. 2018). There are currently nineteen Ahr-related AOPs in the AOP-Wiki (as of April 10th, 2023; aopwiki.org), with six AOPs included in The Organization for Economic Co-operation and Development’s (OECD) Work Plan that are open for comments, and the remaining 13 relatively under developed. With the rapid rate at which new research on Ahr-mediated toxicity is being conducted, there is still extensive scope for assembly of existing and novel biological data into actionable knowledge that can support decision-making around Ahr-related environmental effects and disease outcomes.
Besides being highly relevant and important toxicity phenotypes in both humans and other vertebrates, both craniofacial malformations and cardiovascular toxicity are easily observable and measurable in zebrafish, and have been identified upon exposure to various Ahr activating environmental chemicals (Antkiewicz et al. 2005; Henry et al. 1997; Li et al. 2014). Importantly, developing zebrafish exposed to TCDD have severe heart and vasculature malformations, in addition to jaw structure impairments that occur secondarily to inhibited chondrogenesis (Carney et al. 2006). One of the genes whose expression is most reduced in the jaw upon TCDD exposure in zebrafish is sox9b, sry-box containing gene 9b (Xiong et al. 2008). This gene, one of two zebrafish paralogs of the SOX9 gene, is a critical transcription factor that has been implicated in several processes including chondrogenesis and cardiac development, in addition to skeletal development, male gonad genesis, and cancer progression (Lefebvre and Dvir-Ginzberg 2017; Panda et al. 2021). Based on current knowledge, primarily from developmental zebrafish studies, it is apparent that there are strong relationships between Ahr, SOX9, and craniofacial (AOP 455) or cardiovascular (AOP 456) malformations that can be causally linked in an AOP network.
The two AOPs also provide weight of evidence for the inclusion of a novel long non-coding RNA (lncRNA) as a key event. LncRNAs are transcripts longer than 200 nucleotides that do not encode functional proteins, but have their own promoters and the ability to be processed (spliced and polyadenylated) similar to mRNAs (Mattick et al. 2023). The nature of lncRNAs is such that they have diverse functions and can regulate gene expression at multiple levels, including by interacting with DNA, RNA, proteins, and altering transcription of both neighboring and distant genes (Statello et al. 2021). Importantly, there is growing recognition for the link between exposure to chemicals, differential expression profiles of lncRNAs, and consequent toxicity (Dempsey and Cui 2017). Specific to the proposed AOPs, evidence suggests an important role for the recently discovered lncRNA, “sox9b long intergenic non-coding RNA” (slincR) in the Ahr signaling toxicity pathway via its interaction with the transcription factor, SOX9 (Garcia et al. 2017). Thus, the ability of SOX9 to interact with Ahr signaling, paired with its functional versatility, implicates it as a critical player in the Ahr toxicity pathway, by mediating disruptions to both craniofacial and cardiovascular development.

Development strategy:
A so called “KER-by-KER” approach (Svingen et al. 2021) was leveraged to gather different lines of evidence to support the two proposed AOPs. This basically describes a process in which evidence gathering is focused on the relationship between a specific pair of key events. Search terms relevant to the biological effects described in those events are employed, typically without regard for whether the stressors or experimental manipulations involved in the associated studies have relevance to the AOP as a whole. Such an approach can help keep focus on modular description of events and relationships in the AOP-Wiki (Villeneuve et al. 2014), and can serve as an effective way to approach collaborative AOP development. Both supporting and contradicting evidence was collected for the KERs and classified as evidence for “essentiality”, that is the upstream event must occur for the downstream event to happen (unless triggered via another intersecting pathway), “biological plausibility” of each KER, or “empirical evidence” supporting or negating each KER (Becker et al. 2015). The tools and sources utilized to assemble literature were dependent on the extent of information already included in the AOP-Wiki, and in general, weight of evidence was considered for both adjacent and non-adjacent KERs (Aop developers' handbook 2022). Of the seven adjacent KERs between the two AOPs, two have already been well-described and reviewed in the AOP-Wiki and will not be discussed in this report. These relationships are KER1 (Relationship 972: Activation, AhR leads to dimerization, AHR/ARNT) and KER5 of AOP 456 (Relationship 1567: Altered, Cardiovascular development/function leads to Increase, Early Life Stage Mortality). Additionally, evidence supporting the non-adjacent KER, Activation, AhR leads to Increase, Early Life Stage Mortality (Relationship 984) has also already been included in the AOP-Wiki, and provides strong support for the relationship between the molecular initiating event and the adverse outcome for both proposed AOPs.
Between the two novel AOPs developed as part of this work, we introduce and describe a total of four new KERs in the AOP-Wiki that include “Increase, slincR expression” as either the upstream or the downstream key event: KER2 (Relationship 2683: dimerization, AHR/ARNT leads to Increase, slincR expression) and KER3 (Relationship 2684: Increase, slincR expression leads to Decrease, sox9 expression), as well as the non-adjacent KERs, Relationship 2690: Increase, slincR expression leads to Smaller and morphologically distorted facial cartilage structures (AOP 455), and Relationship 2727: Increase, slincR expression leads to Altered, Cardiovascular development/function (AOP 456). Present literature on slincR is relatively limited, therefore evidence pertaining to these four KERs was gathered primarily from two zebrafish studies that discovered and characterized slincR (Garcia et al. 2017; Garcia et al. 2018b). Additional supporting evidence for the regulatory role of lncRNAs and the complexity of the molecular signaling pathways leading up to the malformations, was obtained from the reference lists from the two Garcia studies, and other relevant literature associated with lncRNAs.
Of the three remaining adjacent KERs, evidence for Relationship 2686: Smaller and morphologically distorted facial cartilage structures leads to Increase, Early Life Stage Mortality (AOP 455) was gathered from literature already identified from other literature searches, as well as upon request from known experts in the field. Evidence for the two relationships that include “Decrease, sox9 expression” as a key event, Relationship 2685: Decrease, sox9 expression leads to Smaller and morphologically distorted facial cartilage structures (AOP 455) and Relationship 2691: Decrease, sox9 expression leads to Altered, Cardiovascular development/function (AOP 456) were gathered using a systematic literature search. Evidence collection for the non-adjacent KERs, Relationship 2688: Activation, AhR leads to Decrease, sox9 expression, Relationship 2689: Activation, AhR leads to Smaller and morphologically distorted facial cartilage structures, and Relationship 2765: Activation, AhR leads to Altered, Cardiovascular development/function were all addressed in a similar manner.
We used Abstract Sifter (version 7) (Baker et al. 2017) to systematically collect evidence for three non-adjacent KERS, and the two adjacent KERs pertaining to SOX9 repression. The Microsoft Excel-based application enhances the existing functions of PubMed searches. Search terms for each of the KERs were used to identify a list of potentially relevant sources. Results were filtered via manual review based on the information in the titles and abstracts, such as relevant in vitro platforms, life-stage and toxicity endpoints measured, and the scientific context of the search results compared to that of the two AOPs. Non-relevant studies were excluded from further analysis. Our literature search methodology included two main drawbacks: 1. While our broad search terms captured several potentially relevant articles, there was a possibility of missing out on studies that did not, for example, include “AHR” or “aryl” in their abstracts, but were investigating one or more of the relevant KEs in this report using a known Ahr activator as the chemical. 2. Our search results were restricted to literature within PubMed, and thus did not capture studies outside of this database unless we happened to include them from reference lists of the selected manuscripts. Once literature from the search results was filtered, an evidence table organized in a manner that facilitates evaluation of Bradford Hill considerations such as dose-response concordance, temporal concordance, and incidence concordance (i.e., a concordance table; (Aop developers' handbook 2022; Becker et al. 2015) was built for each of the KERs 2685, 2691, 2688, 2689, and 2765 evaluating and classifying the experiments in the results based on the type of evidence they provide. The concordance tables can be found in the respective KER pages. Occasionally, additional references that were not present in the initial results’ lists were included from the references cited in studies identified via the original search. Of note, information present in the concordance tables is not comprehensive, and instead, is a summary of the relevant results obtained from our AbstractSifter searches and filters.

Evidence for chemical initiation (Activation, AhR):
The AHR can be activated by several structurally diverse chemicals, but binds preferentially to planar halogenated aromatic hydrocarbons and polycyclic aromatic hydrocarbons. Dioxin-like compounds (DLCs), which include polychlorinated dibenzo-p-dioxins (PCDDs), polychlorinated dibenzofurans (PCDFs) and certain polychlorinated biphenyls (PCBs), are among the most potent AHR ligands[38]. Only a subset of PCDD, PCDF and PCB congeners has been shown to bind to the AHR and cause toxic effects to those elicited by TCDD. Until recently, TCDD was considered to be the most potent DLC in birds[39]; however, recent reports indicate that 2,3,4,7,8-pentachlorodibenzofuran (PeCDF) is more potent than TCDD in some species of birds.[40][13][41][21][42][43] When screened for their ability to induce aryl hydrocarbon hydroxylase (AHH) activity, dioxins with chlorine atoms at a minimum of three out of the four lateral ring positions, and with at least one non-chlorinated ring position are the most active[44]. Of the dioxin-like PCBs, non-ortho congeners are the most toxicologically active, while mono-ortho PCBs are generally less potent[45][9]. Chlorine substitution at ortho positions increases the energetic costs of assuming the coplanar conformation required for binding to the AHR [45]. Thus, a smaller proportion of mono-ortho PCB molecules are able to bind to the AHR and elicit toxic effects, resulting in reduced potency of these congeners. Other PCB congeners, such as di-ortho substituted PCBs, are very weak AHR agonists and do not likely contribute to dioxin-like effects [9].
- Contrary to studies of birds and mammals, even the most potent mono-ortho PCBs bind to AhRs of fishes with very low affinity, if at all (Abnet et al 1999; Doering et al 2014; 2015; Eisner et al 2016; Van den Berg et al 1998).
The role of the AHR in mediating the toxic effects of planar hydrophobic contaminants has been well studied, however the endogenous role of the AHR is less clear [1]. Some endogenous and natural substances, including prostaglandin PGG2 and the tryptophan derivatives indole-3-carbinol, 6-formylindolo[3,2-b]carbazole (FICZ) and kynurenic acid can bind to and activate the AHR. [6][46][47][48][49] The AHR is thought to have important endogenous roles in reproduction, liver and heart development, cardiovascular function, immune function and cell cycle regulation [50][38][51][52][53][54][46][55][56][57] and activation of the AHR by DLCs may therefore adversely affect these processes.

Regulatory relevance (Increase, Early Life Stage Mortality):
Poor early life stage survival is an endpoint of major relevance to environmental regulators, as it is likely to lead to population decline. Early-life stage, acute and chronic test guidelines have been established by the Organisation for Economic Co-operation and Development (OECD), U.S. Environmental Protection Agency (EPA) and Environment and Climate Change Canada (ECCC), and are currently used in risk assessments to set limits for safe exposures. Aquatic test guidlines are most prevalent and include OECD210, OECD229, EPA850.1400 and ECCC EPS 1/RM/28 for fish and OECD241 for frogs.

Overall assessment:
See details below.

Domain of applicability:
Life Stage and Sex
The relationships between Ahr, Arnt, slincR and sox9b, and cardiac and craniofacial malformations have been well established in developing zebrafish, specifically as embryos, and thus sex is not a relevant parameter.
Taxonomic
Evidence gathered suggests that the domain of applicability covers most vertebrates, from fish to humans and other wildlife. It is important to highlight that while all the relationships within the AOP, except the link between craniofacial malformations and early life stage mortality, have been observed definitively in one species (Danio rerio), there is strong evidence for specific KERs in species other than zebrafish. For example, Ahr’s evolutionarily conserved role as a master regulator of toxicity of several environmental pollutants has been shown in animals including fish, birds, rodents, and humans (Hahn et al. 2017). Another example is SOX9’s highly conserved role as a critical transcriptional factor in craniofacial and cardiac development in animals such as fish, rodents, and amphibians (Garside et al. 2015; Lee and Saint-Jeannet 2011). While there is strong evidence for Ahr activation leading to sox9b repression in developing zebrafish, this relationship has been identified in other fish species such as white sturgeon and Atlantic salmon (Doering et al. 2016; Olufsen and Arukwe 2011). Additionally, while slincR has only been described in zebrafish so far, it is worth noting that putative mouse and human orthologs have been identified (Garcia et al. 2018b), increasing the possibility that the zebrafish-specific results can be translated to other organisms. The formation of craniofacial structures is a predominantly evolutionarily conserved dynamic and complex process that begins early in embryonic development (Helms et al. 2005; Kuratani 2005). Consequently, craniofacial development can be thought of as a potential target of disruption in early embryos, and an AOP network around this key event would be highly relevant to both humans and general wildlife. Thus, the different lines of evidence suggest that the taxonomic domain of applicability for the two proposed AOPs can likely cover most vertebrates.

Essentiality of the key events:
Direct evidence for the essentiality of several of the key events in the AOP has been provided by gene modification and knockout studies of the Ahr, slincR, and sox9b (one of two orthologs of SOX9) genes primarily in zebrafish. Highlights of the most important studies are provided here:
Event ID | Key Event | Evidence | Essentiality/Assessment
18 | Activation, AhR | Strong | Several studies in model organisms such as zebrafish and rodents have shown that Ahr-deficient animals in gene knock-out studies have either diminished or completely nonexistent harmful effects of both TCDD and several PAHs, including craniofacial defects (Fernandez-Salguero et al. 1996; Garcia et al. 2018a; Goodale et al. 2015; Harrill et al. 2016). Ahr2 knock-out in zebrafish with 1ng/mL TCDD exposure had significantly diminished slincR expression at 48 hpf (Garcia et al. 2017). Ahr2 knockout zebrafish with 1ng/mL TCDD exposure did not have significantly reduced sox9b expression at 48 hpf (Garcia et al. 2018a).
944 | Dimerization, AHR/ARNT | Strong | Canonical Ahr signaling involves the conversion of the inactive Ahr, which is present in the cytoplasm, to its active form that can translocate to the nucleus and dimerize with the Ahr nuclear translocator (ARNT) (Wright et al. 2017). Evidence suggests that the Ahr/ARNT heterodimer can consequently regulate gene expression within the Ahr signaling cascade.
2021 | Increase, slincR expression | Strong | When slincR expression is knocked down using a morpholino, normal sox9b expression levels and spatial pattern are altered during zebrafish development (Garcia et al. 2017). Specifically, in slincR morphants exposed to DMSO or TCDD, sox9b expression was significantly higher than in control morphant zebrafish. When slincR expression is knocked down using a morpholino, several downstream target genes of sox9b, such as, notch3, adamts3, fabp2, sfrp2, and fgfr3 were altered in their gene expression compared to control morphants (Garcia et al. 2017). While both control and slincR morphant zebrafish exposed to TCDD displayed cartilage structure defects, the slincR morphants had an abnormal junction between hyosymplectic and ceratohyal cartilages in comparison to the control morphants (Garcia et al. 2018b), suggesting slincR’s role in the craniofacial malformation caused due to TCDD exposure.
2020 | Decrease, sox9 expression | Strong | Sox9b morpholino knockdown of zebrafish led to severe jaw malformations by 72hpf – the meckel’s, palatoquadrate, and the ceratohyal cartilage structures in sox9b morphants had the same defects as when zebrafish are exposed to the Ahr activating chemical, TCDD (Xiong et al. 2008). Sox9a morpholino knockdown as well as CRISPR-Cas9 knockout in zebrafish has implicated sox9a as necessary for normal cartilage development (Koskinen et al. 2009; Lin et al. 2021). Investigations into the mutations in the human sox9 coding sequence have identified two novel deletions in the upstream region associated with pierre robin sequence (PRS), characterized by severe jaw malformations and clefting (Gordon et al. 2014).
1559 | Facial cartilage structures are reduced in size and morphologically distorted | Low | Studies in developing zebrafish and mummichog (Fundulus heteroclitus) have found that low concentrations of TCDD or PCB126 exposure can lead to subtle malformations in the lower jaw, in addition to reduced feeding capabilities of the fish (Couillard et al. 2011; King Heiden et al. 2009). However, both studies observed a reduction in feeding even in the fish that did not display jaw malformations, consequently, reduced feeding was not directly linked to an inability to capture prey due to the craniofacial deformity. Overall, it is likely that a combination of different malformations (ex: effects on both the heart and jaw) contribute to Ahr activation-induced mortality These results are corroborated by an evaluation of TCDD toxicity in seven fish species, where despite the observation of craniofacial malformations in all species, TCDD toxicity, including mortality, decreased once exogenous feeding began suggesting the lack of a strong causal link between craniofacial malformations and poor survival (Elonen et al. 1998).
947 | Increase, Early Life Stage Mortality | N/A | This is the terminal key event in the AOP and hence its essentiality for downstream events cannot be evaluated.

Weight of evidence:
Biological Plausibility
- Ahr – strong : Strongest Biological Plausibility evidence for AOPs 455 and 456 comes from our extensive understanding of the Ahr signaling pathway in multiple different organisms. The functional roles of Ahr and its binding partners, including ARNT, have been well-studied (Fujii-Kuriyama and Kawajiri 2010), and it is well known that the Ahr signaling pathway mediates a variety of physiological and toxicological functions (Larigot et al. 2018).
- slincR and sox9 – strong: Strong evidence for the Biological Plausibility of slincR having a role in AOPs 455 and 456 comes from the nature of lncRNAs which is such that they have diverse functions and can regulate gene expression at multiple levels, including by interacting with DNA, RNA, proteins, and altering transcription of both neighboring and distant genes (Statello et al. 2021). Additionally, slincR (in situ hybridization) and sox9b (immunohistochemistry for sox9b-eGFP) are expressed in adjacent and overlapping tissues through multiple stages of zebrafish development, such as in the eye, otic vesicle, and in the lower jaw (Garcia et al. 2017) providing one line of evidence for slincR being able to regulate sox9b gene expression. Further, a capture hybridization analysis of RNA targets (CHART) experiment in both DMSO- and TCDD-exposed 48 hpf zebrafish identified enrichment of slincR in the 5’UTR of the sox9b locus (Garcia et al. 2018b) pointing to possible interaction between slincR and sox9b.
- slincR and craniofacial development - strong: Across multiple stages of zebrafish development, slincR is expressed in the jaw/snout region, as well as in the eye and otic vesicle (Garcia et al. 2017). In addition, upon exposure to TCDD (a strong Ahr activating chemical), slincR expression increases in both the otic vesicle, as well as the lower jaw/snout region (Garcia et al. 2017). Knockdown of slincR expression in developing zebrafish also alters expression of sox9b, as well as certain downstream targets of sox9, such as notch3, adamts3, fabp2, sfrp2, and fgfr3 (Garcia et al. 2017). These are different lines of Biological Plausibility evidence for slincR being a mediator between Ahr activation and craniofacial/cartilage malformations.
- Sox9 and craniofacial development - strong: Strongest Biological Plausibility evidence comes from studies in multiple species showing the spatiotemporal expression of sox9 in the developing cartilage structures of the jaw suggesting possible role of sox9 in both craniofacial development and dysfunction. For example, in mice, sox9 mRNA is widely expressed in the condylar anlage and Meckel’s cartilage (Shibata et al. 2006), and the sox9 protein in the tissue layer of secondary cartilage (Hirouchi et al. 2018; Zhang et al. 2013). Additionally, sox9 is expressed widely during palatogenesis (Nie 2006; Watanabe et al. 2016) and is also found in the temporomandibular joint of developing mice (TMJ) (Wang et al. 2011). There is some evidence for sox9 being expressed in the condyle cartilage, as well as the proliferative layer and in the chondrocytes of developing rats (Al-Dujaili et al. 2018; Rabie and Hägg 2002). Similarly, sox9 expression has been found in developing cartilage structures of rabbits, duck, quail, zebrafish and salmon, and opposum to name a few animals, increasing the strength of the biological plausibility of sox9 being involved in craniofacial development and consequently, the signaling mechanisms preceding craniofacial malformations.
- Craniofacial malformations and early-stage mortality - moderate: It is reasonable to infer that malformed jaw structure of animals in the wild could impact their feeding success, leading to reduced growth and possible early mortality. However, few studies have demonstrated the relationships between jaw malformations, reduced feeding, and mortality, especially in fish (Noble et al. 2012). Impacts on animals to capture prey can also lead to population-wide changes to both the predators and prey (Weis et al. 2001), constraining foraging patterns and thus recruitment success.
Dose Concordance
- Ahr activation leading to early life stage mortality has been well-studied. The KER page (https://aopwiki.org/relationships/984) has examples in difference species for empirical evidence for this relationship.
- Strongest evidence for dose concordance between Ahr activation, slincR induction, and sox9 repression comes from a developing zebrafish study that utilized TCDD as the Ahr activating chemical. The concentration-response experiment showed that cyp1a (biomarker for Ahr activation) and slincR expression increased in parallel as TCDD exposure concentration increased, and that cyp1a and slincR are induced at TCDD exposure concentrations lower than concentrations at which sox9b is repressed (Garcia et al. 2018b).
- Both cyp1a and slincR were significantly induced starting at 0.0625 ng/mL TCDD exposure.
- Significant cyp1a (~log2FC = 6) and slincR (~log2FC = 2) inductions were detected at 0.0625 ng/mL TCDD, while significant sox9b repression (~log2FC = -1) was detected only at 0.5ng/mL TCDD.
- (Garcia et al. 2018b) also showed that with increasing concentrations of TCDD, the severity of overall developmental malformations, including pericardial edema (indicator of potential cardiotoxicity) and jaw malformations increased.
- Strong dose concordance has been determined between cardiovascular malformations and early life stage mortality (please see KER page: https://aopwiki.org/relationships/1567), however, to the best of out knowledge, no systematic effort has been performed to identify “dose concordance” evidence for the KER between craniofacial malformations and early life stage mortality.
Uncertainties, inconsistencies, data gaps
While we have listed out various possible uncertainties, inconsistencies, and data gaps in the respective KER pages, here we highlight the most important ones:
- One possible inconsistency in the literature is that not all ARNT isoforms in a particular species (for example, zebrafish) are important for mediating in vivo toxicity (Prasch et al. 2004), and future research could help clarify the relative influence of the different Ahr binding partners. The most well-studied Ahr binding partner is ARNT and it does appear to be important for TCDD toxicity – hence it is included as a KE in AOPs 455 and 456.
- While the relationships in AOPs 455 and 456 have been definitively shown with TCDD as the activating chemical, future research must investigate the KERs with other Ahr activators, such as PAHs and other HAHs. Similarly, future research in organisms other than zebrafish, will add significantly to the weight of evidence for AOPs 455 and 456.
- One inconsistency comes from a study exposing 16 individual PAHs to developing zebrafish where none were associated with a significant decrease in sox9b expression, despite six inducing both cyp1a and slincR expression (Garcia et al. 2018b). It is possible that the PAHs that are rapidly metabolized (unlike TCDD) induce different gene expression changes upon Ahr activation, or that the slincR/sox9b gene expression alterations are tissue-specific and are thus unable to be resolved consistently in whole animal transcriptomic studies.
- Morpholino knockdown of sox9b in zebrafish led to a significant increase in slincR expression suggesting that slincR and sox9b may share overlapping regulatory networks that is not fully understood (Garcia et al., 2018).
- We note that slincR is not the only mechanism of regulation of sox9. Other studies have found evidence for different regulatory mechanisms of sox9, but the circumstances under which different pathways are turned on is still unknown (Dash et al., 2021; Fu et al., 2018). Thus we highlight that in the contact of AOPs 455 and 456, induction of slincR expression is likely a better biomarker of the AOP compared to reduction of sox9 expression.
- Impact of absence of slincR has only been studied with morpholino knockdown experiments (Garcia et al., 2017; Garcia et al., 2018), which have two relevant drawbacks: 1. Inability to maintain slincR repression by 72 hpf since morpholinos are transient in nature, and 2. Incomplete functional knockout which prevents us from understanding the true impact of the absence of slincR. Future studies using CRISPR-Cas-generated knockout lines, for example, will help overcome both limitations.
- Few studies have showed an opposite relationship between sox9 expression and the size of cartilage structures.
- Conditional knockout of setdb1 (histone methyltransferase) specifically in the murine Meckel’s cartilage led to and enlargement of the cartilage structure as well as the proliferation of chondrocytes, however, sox9 expression was significantly repressed (Yahiro et al., 2017).
- Experimental unilateral anterior crossbite created in rats led to decreased ratio of the hypertrophic cartilage layer in the experiment group, which was evidence for obvious cartilage degradation. This was accompanied by induction of sox9 expression (Zhang et al., 2013b).
- One recent zebrafish study using the CRISPR-Cas9 tool, demonstrated that sox9a but not sox9b was required for normal cartilage development (Lin et al., 2021). This is inconsistent with all previous research showing the importance of both sox9a and sox9b for cartilage development in zebrafish.

Known modulating factors:
Modulating Factor (MF) | Influence or Outcome | KER(s) involved
| |

Quantitative considerations:
Strongest quantitative understanding for the AOPs 455 and 456 is between the MIE (Activation, Ahr) and the AO (Increase, Early Life Stage Mortality) and is described in detail in the KER page (Event 984; https://aopwiki.org/relationships/984). Additionally, for the halogenated aromatic hydrocarbons (HAHs), we have a moderate quantitative understanding of the binding affinity of the different chemicals to the Ahr which partially led to the widespread use of the toxic equivalency factor (TEF) concept for humans, fish, and other wildlife risk assessment (Van den Berg et al. 1998). On the other hand, models that currently exist for chemicals such as the polycyclic aromatic hydrocarbons (PAHs) are often considered oversimplified due to the possible differences in receptor binding affinity and consequent differential metabolism and toxicity (Billiard et al. 2008). Nevertheless, we highlight that TCDD has been identified as the prototypical stressor for both AOPs 455 and 456, and the TEF concept could be leveraged to determine total toxic equivalencies (TEQs) for dioxin-like chemicals based on the known concentrations at which TCDD can induce different key events of the AOPs.
The presence of two measurable gene expression events (SOX9 and slincR) as well as easily observable zebrafish toxicity phenotypes in AOPs 455 and 456 has given opportunity for the beginning of our quantitative understanding of the pathways. Garcia et al (Garcia et al. 2018b) conducted a TCDD concentration-response experiment (0 – 1.0 ng/mL) in developing zebrafish and determined that after just 1 h of exposure at 6 hpf, the number of zebrafish with malformations in the developing jaw and pericardial edema was statistically significant at 0.25 ng/mL TCDD. The study also measured cyp1a, slincR, and sox9b expression, and showed significant cyp1a (a measure of Ahr activation) and slincR induction from 0.0625 ng/mL, and a trend for sox9b repression from 0.125 ng/mL which was significant from 0.5 ng/mL TCDD exposure compared to the DMSO vehicle control. Additionally, slincR morpholino knockdown which reduced slincR expression by 98% in control animals, and by 81% in TCDD-exposed zebrafish compared to their respective control morphants (Garcia et al. 2017) significantly altered sox9b spatial and quantitative expression (Garcia et al. 2017), as well as had impacts on both craniofacial development and the cardiovascular system of developing zebrafish (Garcia et al. 2018b). While this preliminary quantitative understanding between several of the relationships in the two AOPs is not available for other chemicals, taxonomic groups, or species, the TEF concept is still the most plausible and feasible method of risk assessment for dioxin-like chemicals even if they have broad species-specific responsiveness (Van den Berg et al. 1998).

Potential applications:
With the diversity of ligands that bind and activate the Ahrs, and the variety of biological and toxicological functions these receptors are involved in, AOPs describing different aspects of the Ahr signaling pathway could provide immense potential for cross-chemical and cross-taxa extrapolations. Additionally, the AOP networks can help prioritize the most relevant mechanistic data for regulatory decision making, while also identifying critical knowledge gaps for future research. Several in vitro and in silico assays are being leveraged to identify chemical structures that activate the Ahr (Larsson et al. 2018). A deeper understanding of the mechanisms of toxicity endpoints can not only help illuminate the specific conditions under which malformations might occur, but it can also provide phenotypic-specific genetic biomarkers, such as slincR and SOX9 as well as VEGF and COX2. These can be easily measured in short-term in vivo exposures as evidence for progression along an Ahr-mediated adverse outcome pathway. As such, both the current AOPs and the broader AOP network can support tiered and hypothesis directed testing strategies based on in vitro or in silico screening results. From an environmental monitoring standpoint, the novel AOPs provide one or more reliable effects-based indicators (ex: slincR or SOX9) that could serve as early warning signs before the onset of deformities or mortality. Assuming the biomarkers are conserved across species, which is likely the case for slincR and SOX9, gene expression measurements could also be used for predicting toxicant responses across a broad diversity of phylogenetic groups. Overall, the two proposed AOPs have the potential to: 1. Expand on the Ahr-related AOP network to gain a more comprehensive view of Ahr-related processes to support regulatory decisions, and 2. Integrate in vivo measures of gene expression response into the risk assessment paradigm for Ahr activating pollutants to enable extrapolations across both chemicals and taxa, while also identifying key differences between them.

References:
Al-Dujaili M, Milne TJ, Cannon RD, Farella M. 2018. Postnatal expression of chondrogenic and osteogenic regulatory factor mrna in the rat condylar cartilage. Arch Oral Biol. 93:126-132.
Ankley GT, Bennett RS, Erickson RJ, Hoff DJ, Hornung MW, Johnson RD, Mount DR, Nichols JW, Russom CL, Schmieder PK et al. 2010. Adverse outcome pathways: A conceptual framework to support ecotoxicology research and risk assessment. Environ Toxicol Chem. 29(3):730-741.
Antkiewicz DS, Burns CG, Carney SA, Peterson RE, Heideman W. 2005. Heart malformation is an early response to tcdd in embryonic zebrafish. Toxicological Sciences. 84(2):368-377.
Aop developers' handbook. 2022.
Baker N, Knudsen T, Williams A. 2017. Abstract sifter: A comprehensive front-end system to pubmed. F1000Res. 6.
Becker RA, Ankley GT, Edwards SW, Kennedy SW, Linkov I, Meek B, Sachana M, Segner H, Van Der Burg B, Villeneuve DL et al. 2015. Increasing scientific confidence in adverse outcome pathways: Application of tailored bradford-hill considerations for evaluating weight of evidence. Regul Toxicol Pharmacol. 72(3):514-537.
Billiard SM, Meyer JN, Wassenberg DM, Hodson PV, Di Giulio RT. 2008. Nonadditive effects of pahs on early vertebrate development: Mechanisms and implications for risk assessment. Toxicol Sci. 105(1):5-23.
Billiard SM, Querbach K, Hodson PV. 1999. Toxicity of retene to early life stages of two freshwater fish species. Environmental Toxicology and Chemistry: An International Journal. 18(9):2070-2077.
Carney SA, Prasch AL, Heideman W, Peterson RE. 2006. Understanding dioxin developmental toxicity using the zebrafish model. Birth Defects Res A Clin Mol Teratol. 76(1):7-18.
Couillard CM, Légaré B, Bernier A, Dionne Z. 2011. Embryonic exposure to environmentally relevant concentrations of pcb126 affect prey capture ability of fundulus heteroclitus larvae. Mar Environ Res. 71(4):257-265.
Dempsey JL, Cui JY. 2017. Long non-coding rnas: A novel paradigm for toxicology. Toxicol Sci. 155(1):3-21.
Denison MS, Nagy SR. 2003. Activation of the aryl hydrocarbon receptor by structurally diverse exogenous and endogenous chemicals. Annu Rev Pharmacol Toxicol. 43:309-334.
Doering JA, Giesy JP, Wiseman S, Hecker M. 2013. Predicting the sensitivity of fishes to dioxin-like compounds: Possible role of the aryl hydrocarbon receptor (ahr) ligand binding domain. Environ Sci Pollut Res Int. 20(3):1219-1224.
Doering JA, Tang S, Peng H, Eisner BK, Sun J, Giesy JP, Wiseman S, Hecker M. 2016. High conservation in transcriptomic and proteomic response of white sturgeon to equipotent concentrations of 2, 3, 7, 8-tcdd, pcb 77, and benzo [a] pyrene. Environmental Science & Technology. 50(9):4826-4835.
Doering JA, Wiseman S, Giesy JP, Hecker M. 2018. A cross-species quantitative adverse outcome pathway for activation of the aryl hydrocarbon receptor leading to early life stage mortality in birds and fishes. Environ Sci Technol. 52(13):7524-7533.
Elonen GE, Spehar RL, Holcombe GW, Johnson RD, Fernandez JD, Erickson RJ, Tietge JE, Cook PM. 1998. Comparative toxicity of 2, 3, 7, 8‐tetrachlorodibenzo‐p‐dioxin to seven freshwater fish species during early life‐stage development. Environmental Toxicology and Chemistry: An International Journal. 17(3):472-483.
Esteban J, Sánchez-Pérez I, Hamscher G, Miettinen HM, Korkalainen M, Viluksela M, Pohjanvirta R, Håkansson H. 2021. Role of aryl hydrocarbon receptor (ahr) in overall retinoid metabolism: Response comparisons to 2, 3, 7, 8-tetrachlorodibenzo-p-dioxin (tcdd) exposure between wild-type and ahr knockout mice. Reproductive Toxicology. 101:33-49.
Fernandez-Salguero PM, Hilbert DM, Rudikoff S, Ward JM, Gonzalez FJ. 1996. Aryl-hydrocarbon receptor-deficient mice are resistant to 2,3,7,8-tetrachlorodibenzo-p-dioxin-induced toxicity. Toxicol Appl Pharmacol. 140(1):173-179.
Fujii-Kuriyama Y, Kawajiri K. 2010. Molecular mechanisms of the physiological functions of the aryl hydrocarbon (dioxin) receptor, a multifunctional regulator that senses and responds to environmental stimuli. Proc Jpn Acad Ser B Phys Biol Sci. 86(1):40-53.
Garcia GR, Bugel SM, Truong L, Spagnoli S, Tanguay RL. 2018a. Ahr2 required for normal behavioral responses and proper development of the skeletal and reproductive systems in zebrafish. PLoS One. 13(3):e0193484.
Garcia GR, Goodale BC, Wiley MW, La Du JK, Hendrix DA, Tanguay RL. 2017. In vivo characterization of an ahr-dependent long noncoding rna required for proper sox9b expression. Mol Pharmacol. 91(6):609-619.
Garcia GR, Shankar P, Dunham CL, Garcia A, La Du JK, Truong L, Tilton SC, Tanguay RL. 2018b. Signaling events downstream of ahr activation that contribute to toxic responses: The functional role of an ahr-dependent long noncoding rna (slincr) using the zebrafish model. Environ Health Perspect. 126(11):117002.
Garside VC, Cullum R, Alder O, Lu DY, Vander Werff R, Bilenky M, Zhao Y, Jones SJ, Marra MA, Underhill TM et al. 2015. Sox9 modulates the expression of key transcription factors required for heart valve development. Development. 142(24):4340-4350.
Goodale BC, La Du J, Tilton SC, Sullivan CM, Bisson WH, Waters KM, Tanguay RL. 2015. Ligand-specific transcriptional mechanisms underlie aryl hydrocarbon receptor-mediated developmental toxicity of oxygenated pahs. Toxicol Sci. 147(2):397-411.
Gordon CT, Attanasio C, Bhatia S, Benko S, Ansari M, Tan TY, Munnich A, Pennacchio LA, Abadie V, Temple IK et al. 2014. Identification of novel craniofacial regulatory domains located far upstream of sox9 and disrupted in pierre robin sequence. Hum Mutat. 35(8):1011-1020.
Hahn ME, Karchner SI, Merson RR. 2017. Diversity as opportunity: Insights from 600 million years of ahr evolution. Curr Opin Toxicol. 2:58-71.
Hansen DA, Esakky P, Drury A, Lamb L, Moley KH. 2014. The aryl hydrocarbon receptor is important for proper seminiferous tubule architecture and sperm development in mice. Biol Reprod. 90(1):8.
Harrill JA, Layko D, Nyska A, Hukkanen RR, Manno RA, Grassetti A, Lawson M, Martin G, Budinsky RA, Rowlands JC et al. 2016. Aryl hydrocarbon receptor knockout rats are insensitive to the pathological effects of repeated oral exposure to 2,3,7,8-tetrachlorodibenzo-p-dioxin. J Appl Toxicol. 36(6):802-814.
Helms JA, Cordero D, Tapadia MD. 2005. New insights into craniofacial morphogenesis. Development. 132(5):851-861.
Henry TR, Spitsbergen JM, Hornung MW, Abnet CC, Peterson RE. 1997. Early life stage toxicity of 2,3,7,8-tetrachlorodibenzo-p-dioxin in zebrafish (danio rerio). Toxicol Appl Pharmacol. 142(1):56-68.
Hernandez-Ochoa I, Karman BN, Flaws JA. 2009. The role of the aryl hydrocarbon receptor in the female reproductive system. Biochem Pharmacol. 77(4):547-559.
Hirouchi H, Kitamura K, Yamamoto M, Odaka K, Matsunaga S, Sakiyama K, Abe S. 2018. Developmental characteristics of secondary cartilage in the mandibular condyle and sphenoid bone in mice. Arch Oral Biol. 89:84-92.
Karchner SI, Franks DG, Kennedy SW, Hahn ME. 2006. The molecular basis for differential dioxin sensitivity in birds: Role of the aryl hydrocarbon receptor. Proc Natl Acad Sci U S A. 103(16):6252-6257.
King Heiden TC, Spitsbergen J, Heideman W, Peterson RE. 2009. Persistent adverse effects on health and reproduction caused by exposure of zebrafish to 2,3,7,8-tetrachlorodibenzo-p-dioxin during early development and gonad differentiation. Toxicol Sci. 109(1):75-87.
Knapen D, Angrish MM, Fortin MC, Katsiadaki I, Leonard M, Margiotta-Casaluci L, Munn S, O'Brien JM, Pollesch N, Smith LC et al. 2018. Adverse outcome pathway networks i: Development and applications. Environ Toxicol Chem. 37(6):1723-1733.
Koskinen J, Karlsson J, Olsson PE. 2009. Sox9a regulation of ff1a in zebrafish (danio rerio) suggests an involvement of ff1a in cartilage development. Comp Biochem Physiol A Mol Integr Physiol. 153(1):39-43.
Kuratani S. 2005. Craniofacial development and the evolution of the vertebrates: The old problems on a new background. Zoolog Sci. 22(1):1-19.
Larigot L, Juricek L, Dairou J, Coumoul X. 2018. Ahr signaling pathways and regulatory functions. Biochim Open. 7:1-9.
Larsson M, Fraccalvieri D, Andersson CD, Bonati L, Linusson A, Andersson PL. 2018. Identification of potential aryl hydrocarbon receptor ligands by virtual screening of industrial chemicals. Environ Sci Pollut Res Int. 25(3):2436-2449.
Lee YH, Saint-Jeannet JP. 2011. Sox9 function in craniofacial development and disease. Genesis. 49(4):200-208.
Lefebvre V, Dvir-Ginzberg M. 2017. Sox9 and the many facets of its regulation in the chondrocyte lineage. Connect Tissue Res. 58(1):2-14.
Li M, Wang X, Zhu J, Zhu S, Hu X, Zhu C, Guo X, Yu Z, Han S. 2014. Toxic effects of polychlorinated biphenyls on cardiac development in zebrafish. Mol Biol Rep. 41(12):7973-7983.
Lin Q, He Y, Gui J-F, Mei J. 2021. Sox9a, not sox9b is required for normal cartilage development in zebrafish. Aquaculture and Fisheries. 6(3):254-259.
Lo R, Matthews J. 2012. High-resolution genome-wide mapping of ahr and arnt binding sites by chip-seq. Toxicol Sci. 130(2):349-361.
Mattick JS, Amaral PP, Carninci P, Carpenter S, Chang HY, Chen L-L, Chen R, Dean C, Dinger ME, Fitzgerald KA et al. 2023. Long non-coding rnas: Definitions, functions, challenges and recommendations. Nature Reviews Molecular Cell Biology.
Nguyen LP, Bradfield CA. 2008. The search for endogenous activators of the aryl hydrocarbon receptor. Chem Res Toxicol. 21(1):102-116.
Nie X. 2006. Sox9 mrna expression in the developing palate and craniofacial muscles and skeletons. Acta Odontol Scand. 64(2):97-103.
Noble C, Jones HA, Damsgard B, Flood MJ, Midling KO, Roque A, Saether BS, Cottee SY. 2012. Injuries and deformities in fish: Their potential impacts upon aquacultural production and welfare. Fish Physiol Biochem. 38(1):61-83.
Olufsen M, Arukwe A. 2011. Developmental effects related to angiogenesis and osteogenic differentiation in salmon larvae continuously exposed to dioxin-like 3,3',4,4'-tetrachlorobiphenyl (congener 77). Aquat Toxicol. 105(3-4):669-680.
Panda M, Tripathi SK, Biswal BK. 2021. Sox9: An emerging driving factor from cancer progression to drug resistance. Biochim Biophys Acta Rev Cancer. 1875(2):188517.
Prasch AL, Heideman W, Peterson RE. 2004. Arnt2 is not required for tcdd developmental toxicity in zebrafish. Toxicol Sci. 82(1):250-258.
Rabie AB, Hägg U. 2002. Factors regulating mandibular condylar growth. Am J Orthod Dentofacial Orthop. 122(4):401-409.
Safe S, Lee SO, Jin UH. 2013. Role of the aryl hydrocarbon receptor in carcinogenesis and potential as a drug target. Toxicol Sci. 135(1):1-16.
Shibata S, Suda N, Suzuki S, Fukuoka H, Yamashita Y. 2006. An in situ hybridization study of runx2, osterix, and sox9 at the onset of condylar cartilage formation in fetal mouse mandible. J Anat. 208(2):169-177.
Sondermann NC, Faßbender S, Hartung F, Hätälä AM, Rolfes KM, Vogel CFA, Haarmann-Stemmann T. 2023. Functions of the aryl hydrocarbon receptor (ahr) beyond the canonical ahr/arnt signaling pathway. Biochemical Pharmacology. 208:115371.
Statello L, Guo CJ, Chen LL, Huarte M. 2021. Gene regulation by long non-coding rnas and its biological functions. Nat Rev Mol Cell Biol. 22(2):96-118.
Stevens EA, Mezrich JD, Bradfield CA. 2009. The aryl hydrocarbon receptor: A perspective on potential roles in the immune system. Immunology. 127(3):299-311.
Svingen T, Villeneuve DL, Knapen D, Panagiotou EM, Draskau MK, Damdimopoulou P, O'Brien JM. 2021. A pragmatic approach to adverse outcome pathway development and evaluation. Toxicol Sci. 184(2):183-190.
Van den Berg M, Birnbaum L, Bosveld ATC, Brunstrom B, Cook P, Feeley M, Giesy JP, Hanberg A, Hasegawa R, Kennedy SW et al. 1998. Toxic equivalency factors (tefs) for pcbs, pcdds, pcdfs for humans and wildlife. Environ Health Persp. 106(12):775-792.
Villeneuve DL, Crump D, Garcia-Reyero N, Hecker M, Hutchinson TH, LaLone CA, Landesmann B, Lettieri T, Munn S, Nepelska M et al. 2014. Adverse outcome pathway (aop) development i: Strategies and principles. Toxicological Sciences. 142(2):312-320.
Wang Y, Liu C, Rohr J, Liu H, He F, Yu J, Sun C, Li L, Gu S, Chen Y. 2011. Tissue interaction is required for glenoid fossa development during temporomandibular joint formation. Dev Dyn. 240(11):2466-2473.
Watanabe M, Kawasaki K, Kawasaki M, Portaveetus T, Oommen S, Blackburn J, Nagai T, Kitamura A, Nishikawa A, Kodama Y et al. 2016. Spatio-temporal expression of sox genes in murine palatogenesis. Gene Expr Patterns. 21(2):111-118.
Weis JS, Smith G, Zhou T, Santiago-Bass C, Weis P. 2001. Effects of contaminants on behavior: Biochemical mechanisms and ecological consequences: Killifish from a contaminated site are slow to capture prey and escape predators; altered neurotransmitters and thyroid may be responsible for this behavior, which may produce population changes in the fish and their major prey, the grass shrimp. BioScience. 51(3):209-217.
Wright EJ, De Castro KP, Joshi AD, Elferink CJ. 2017. Canonical and non-canonical aryl hydrocarbon receptor signaling pathways. Curr Opin Toxicol. 2:87-92.
Xiong KM, Peterson RE, Heideman W. 2008. Aryl hydrocarbon receptor-mediated down-regulation of sox9b causes jaw malformation in zebrafish embryos. Mol Pharmacol. 74(6):1544-1553.
Zhang H, Zhao X, Zhang Z, Chen W, Zhang X. 2013. An immunohistochemistry study of sox9, runx2, and osterix expression in the mandibular cartilages of newborn mouse. Biomed Res Int. 2013:265380.
Zhang N. 2011. The role of endogenous aryl hydrocarbon receptor signaling in cardiovascular physiology. J Cardiovasc Dis Res. 2(2):91-95.